Text mining of the figure suggests these Homo sapiens genes: OPRM1, GRID2, GRK3, GRIN2D, KCNJ6, GRIA4, GABRG1, CACNA1A, ADCY7, ADCY8, GRIK5, ADCY4, GRIA2, GRIA3, GRIK1, CACNA1B, GABBR2, DAD1, GRIK3, ADCY9, GRID1, GRIA1, ADCY5, ADCY6, GABRG2, GABRE, GRIN3A, GRIN2B, GRIK2, GRIN2C, ADCY2, CHRNA4, GABRA4, CACNA1D, ADCY3, GABRD, ADCY1, GABRB3, CHRNB2, CACNA1E, PDE1B, PDE7B, CACNA1C, PDE1A, GABRB1, CACNA1F, GABRG3, GLRA4, PDE4A, PDE1C, CACNA1S, PDE4C, TH, CREB3L1, PTPN5, SSR4, SLC18A2, CREB3L4, HOXA4, RACK1, CALML3, MAOB, CALY, KIF2C, LRP8, DLG4, RELN, DRD1, CAMK2D, FOSB, SYNGAP1, DAB1, GRIN1, CAMK2B, CAMK2A, GRM2, PIK3R1, GRIN3B, HTR2A, GRIK4, PAH, ADRB2, TPH2, TPH1, PPP2R5D, CANX, COMT, CHMP5, MAOA, GRM1, GABBR1, GABRA2, GABRA3, GUCY2D, NSG1

Caption: Gene clusters annotated to drug addiction pathways in HIV+ prefrontal cortex and the effect of Meth use. The analysis of genes with H3K4me3 active regions, including in-gene, downstream distal and proximal, as well as upstream has resulted in gene clusters annotated to addiction. Genes overrepresented in pathways associated to (A) Nicotine addiction (p = 2.2 × 10−5, Benjamini = 7.6 × 10−4), (B) Morphine addiction (p = 1.9 × 10−5, Benjamini = 1.3 × 10−3), (C) Amphetamine addiction (p = 1.4 × 10−4, Benjamini = 6.1 × 10−3) and (D) Cocaine addiction (p = 1.1 × 10−3, Benjamini = 3 × 10−2). (E) These clusters showed a 56% overlap and 100% connectivity in merged features. Node sizes represent connection scores. Blue colors in nodes indicate decrease and orange indicates increase in H3K4me3 peak signals in averaged HIV+Meth+ compared to HIV+Meth- prefrontal cortex specimens. Gray nodes indicate genes in the pathway for which we have not detected any H3K4me3 peak signal. Edge colors represent interaction criteria in connectors as defined in the legend.
Paper: Detection of H3K4me3 Identifies NeuroHIV Signatures, Genomic Effects of Methamphetamine and Addiction Pathways in Postmortem HIV+ Brain Specimens that Are Not Amenable to Transcriptome Analysis. Liana Basova, et al. Viruses. 2021 Apr;13(4):544. PMC8064323, F10
Pathway figure: Gene clusters annotated to drug addiction pathways in HIV+ prefrontal cortex and the effect of Meth use
